MNXR104615: Succinyl:4-hydroxybenzoate CoA transferase

Reaction: 4-hydroxybenzoyl-CoA (MNXM1104715) + succinate (MNXM25) = succinyl-CoA (MNXM1104774) + 4-hydroxybenzoate (MNXM164)
Mass and charge balanced.
Compounds:
- 4-hydroxybenzoyl-CoA (MNXM1104715; chebi:57356), C28H36N7O18P3S, charge -4, SMILES CC(C)(COP(=O)([O-])OP(=O)([O-])OC[C@H]1O[C@@H](N2C=NC3=C2N=CN=C3N)[C@H](O)[C@@H]1OP(=O)([O-])[O-])[C@@H](O)C(=O)NCCC(=O)NCCSC(=O)C1=CC=C(O)C=C1
- succinate (MNXM25; chebi:30031), C4H4O4, charge -2, SMILES O=C([O-])CCC(=O)[O-]
- succinyl-CoA (MNXM1104774; chebi:57292), C25H35N7O19P3S, charge -5, SMILES CC(C)(COP(=O)([O-])OP(=O)([O-])OC[C@H]1O[C@@H](N2C=NC3=C2N=CN=C3N)[C@H](O)[C@@H]1OP(=O)([O-])[O-])[C@@H](O)C(=O)NCCC(=O)NCCSC(=O)CCC(=O)[O-]
- 4-hydroxybenzoate (MNXM164; chebi:17879), C7H5O3, charge -1, SMILES O=C([O-])C1=CC=C(O)C=C1

The same reaction in each source database:
- BiGG SUCBZT2 (Succinyl:4-hydroxybenzoate CoA transferase): Succinate + 4 hydroxybenoyl CoA C28H36N7O18P3S = 4-Hydroxybenzoate + Succinyl-CoA
